Reaction: Aflatoxin B1 + Oxygen + NADPH + H+ <=> Aflatoxin M1 + H2O + NADP+
KEGG reaction R09405

Equation
Aflatoxin B1 + Oxygen + NADPH + H+ <=> Aflatoxin M1 + H2O + NADP+

Compounds
  H2O (C00001, H2O)
  NADPH (C00005, C21H30N7O17P3)
  NADP+ (C00006, C21H29N7O17P3)
  Oxygen (C00007, O2)
  H+ (C00080, H)
  Aflatoxin B1 (C06800, C17H12O6)
  Aflatoxin M1 (C16756, C17H12O7)

Substrate-product pairs
  NADPH / NADP+ (RC00001)
  Aflatoxin B1 / Aflatoxin M1 (RC02524)

Pathways
  Metabolism of xenobiotics by cytochrome P450 (map00980)

Enzymes
  unspecific monooxygenase (EC 1.14.14.1)

Orthologs
  cytochrome P450 family 1 subfamily A2 (CYP1A2, K07409): human CYP1A2

Comment
  CYP1A2
